Causal activity model. Organism: Mus musculus.

1. activity of Prickle1 [PMID 27378169]
   occurs in: membrane [PMID 27378169]
   part of: focal adhesion disassembly [PMID 27378169]
2. activity of Prickle1 [PMID 1923957, PMID 27378169]
   occurs in: membrane [PMID 27378169]
   part of: cell migration [PMID 1923957, PMID 27378169]
3. activity of Prickle1 [PMID 27378169]
   part of: epidermal growth factor receptor signaling pathway [PMID 27378169]
4. activity of Prickle1 [PMID 27378169]
   occurs in: cell trailing edge [PMID 27378169]
5. activity of Prickle1 [PMID 27378169]
   part of: establishment of cell polarity [PMID 27378169]
6. activity of Prickle1 [PMID 27378169]
   part of: establishment of protein localization [PMID 27378169]
7. activity of Clasp1 [PMID 27378169]
   part of: establishment of cell polarity [PMID 27378169]
8. activity of Clasp1 [PMID 27378169]
   part of: cell migration [PMID 27378169]
9. activity of Clasp2 [PMID 27378169]
   part of: establishment of cell polarity [PMID 27378169]
10. activity of Clasp2 [PMID 27378169]
   part of: cell migration [PMID 27378169]
11. activity of Phldb2 [PMID 27378169]
   part of: establishment of cell polarity [PMID 27378169]
12. activity of Phldb2 [PMID 27378169]
   part of: cell migration [PMID 27378169]
13. protein-containing complex binding, enabled by Prickle1 [PMID 27378169]
14. protein binding, enabled by Prickle1 [PMID 27378169]
15. protein binding, enabled by Phldb2 [PMID 27378169]
16. protein binding, enabled by Clasp1 [PMID 27378169]
17. protein binding, enabled by Clasp2 [PMID 27378169]
Other statements:
- Prickle1
- establishment of cell polarity
- molecular_function

Gene products: Clasp1, Clasp2, Phldb2, Prickle1

Model: Prickle1 mouse PMID:27378169